Cleaved-Repressor-LexA (cpd26739) in ModelSEED biochemistry

Synonyms: cleaved repressor LexA

MetaCyc Cleaved-Repressor-LexA

Formed in:
- repressor-LexA <=> Cleaved-Repressor-LexA (rxn18114, EC 3.4.21.88)
- H2O + repressor-LexA <=> Cleaved-Repressor-LexA (rxn48339, EC 3.4.21.88)